Protein glycosylation in Leishmania amazonensis

Class: Protein modification

Member: UDP-N-acetylglucosamine--dolichyl-phosphate N-acetylglucosaminephosphotransferase, gene NAGT, UniProt P42864, EC 2.7.8.15
  a di-trans,poly-cis-dolichyl phosphate + UDP-N-acetyl-alpha-D-glucosamine => an N-acetyl-alpha-D-glucosaminyl-diphospho-di-trans,poly-cis-dolichol + UMP [RHEA:13289]
  Cofactors: Mg(2+)
  Regulation: Inhibited by natural nucleoside antibiotic tunicamycin, which acts as a structural analog and competitor of UDP-GlcNAc.
  Location: Endoplasmic reticulum membrane; Multi-pass membrane protein
  Evidence for the pathway: by similarity
